cyhalothrin
Spodoptera exigua, Comparative Toxicogenomics Database, MeSH C037304

Cyhalothrin results in increased expression of mRNA:
- GSTD1, GSTE1, GSTE14, GSTE6, GSTE8, GSTE9, GSTS6 (PMID 30857628)

Cyhalothrin results in decreased expression of mRNA:
- GSTE2, GSTE3, GSTE4 (PMID 30857628)

Interactions in context:
- CNC protein inhibits the reaction [[Acetylcysteine results in decreased abundance of Reactive Oxygen Species] inhibits the reaction [cyhalothrin results in increased expression of GSTE6 mRNA]] (PMID 30857628)
- CNC protein promotes the reaction [cyhalothrin results in increased expression of GSTE6 mRNA] (PMID 30857628)
- [Acetylcysteine results in decreased abundance of Reactive Oxygen Species] inhibits the reaction [cyhalothrin results in increased expression of GSTE6 mRNA] (PMID 30857628)

Effects on cell and tissue processes:
- cyhalothrin results in increased positive regulation of reactive oxygen species biosynthetic process, in Fat Body, Cell Line (PMID 30857628)
